Pathway: L-histidine degradation into L-glutamate
Organism: Shewanella pealeana (strain ATCC 700345 / ANG-SQ1)

Class: Amino-acid degradation

Sub-pathway: N-formimidoyl-L-glutamate from L-histidine
Step 1 of 3: Histidine ammonia-lyase, gene hutH (Spea_4168), UniProt A8HA91, EC 4.3.1.3
  L-histidine = trans-urocanate + NH4(+) [RHEA:21232]
  Location: Cytoplasm
  Evidence for the pathway: by sequence model
Step 2 of 3: Urocanate hydratase, gene hutU (Spea_4169), UniProt A8HA92, EC 4.2.1.49
  4-imidazolone-5-propanoate = trans-urocanate + H2O [RHEA:13101]
  Cofactors: NAD(+)
  Location: Cytoplasm
  Evidence for the pathway: by sequence model
Step 3 of 3: Imidazolonepropionase, gene hutI (Spea_4171), UniProt A8HA94, EC 3.5.2.7
  4-imidazolone-5-propanoate + H2O = N-formimidoyl-L-glutamate [RHEA:23660]
  Cofactors: Zn(2+), Fe(3+)
  Location: Cytoplasm
  Function: Catalyzes the hydrolytic cleavage of the carbon-nitrogen bond in imidazolone-5-propanoate to yield N-formimidoyl-L-glutamate. It is the third step in the universal histidine degradation pathway.
  Evidence for the pathway: by sequence model
